One subsystem of iAF987, a genome-scale metabolic model of Geobacter metallireducens GS-15: 4 reactions and 6 genes.

1. Sulfite reductase (menaquinol) periplasmic
   2 H+ [periplasm] + 3 Menaquinol 8 [cytosol] + Sulfite [periplasm] → 3 H2O [periplasm] + Hydrogen sulfide [periplasm] + 3 Menaquinone 8 [cytosol]
   Genes: (nrfA-1 and nrfH) or (nrfA-2 and nrfH)

2. Sulfite reductase (ferredoxin dependent)
   3 Ferredoxin (reduced form 4:2) + 8 H+ + Sulfite → 3 Ferredoxin (oxidized form 4:2) + 3 H2O + Hydrogen sulfide  (cytosol)
   Genes: Gmet_2520 or (Gmet_1570 and Gmet_3222)

3. Sulfite reductase (NADPH2), EC 1.8.1.2
   5 H+ + 3 NADPH + Sulfite → 3 H2O + Hydrogen sulfide + 3 NADP+  (cytosol)
   Genes: Gmet_1570 and Gmet_3222

4. Sulfite reductase (cytochrome) periplasmic
   8 H+ + 6 Periplasmic cytochromes c type - reduced + Sulfite → 3 H2O + Hydrogen sulfide + 6 Periplasmic cytochromes c type oxidized  (periplasm)
   Genes: nrfA-1 or nrfA-2

Subsystem: Sulfur Metabolism